A drug

Properties:
* Formula: C17H12ClF3N2O
* Exact mass: 352.0590
* Mol weight: 352.74

Efficacy:
* Sedative-hypnotic

Pathways of the targets:
* Neuroactive ligand-receptor interaction (hsa04080)
* GABAergic synapse (hsa04727)

Interactions:
* Drug interaction

Class:
* Neuropsychiatric agent
* DG01914  Anxiolytics, benzodiazepine derivatives

This drug is Halazepam (USAN/INN).
KEGG drug D00338
Also called: Paxipam (TN)

Classification:
* Anatomical Therapeutic Chemical (ATC) classification > N NERVOUS SYSTEM > N05 PSYCHOLEPTICS > N05B ANXIOLYTICS > N05BA Benzodiazepine derivatives > N05BA13 Halazepam
* Drug groups > Neuropsychiatric agent > DG01914  Anxiolytics, benzodiazepine derivatives
* Target-based classification of drugs > Ion channels > Ligand-gated ion channels > GABA (ionotropic) > GABR
* Narcotics and psychotropics in Japan [br08308.html] > Psychotropics by Cabinet order Article 3 (78 substances)

Comment:
* Benzodiazepine derivative
* ATC code: N05BA13

Cross-references:
* CAS: 23092-17-3
* PubChem: 7847404
* ChEBI: 5603
* LigandBox: D00338
* NIKKAJI: J11.463D
